Organism: Homo sapiens

Steps in order:

1. Caspase-6 translocates to the nucleus
Equation: active caspase-6 [cytosol] → active caspase-6 [nucleoplasm]
Activated caspase-6 translocates to the nucleus (Warby et al. 2008).
Where:
  active caspase-6 = complex of 2 caspase-6 heterodimer
  caspase-6 heterodimer = complex of CASP6(194-293), CASP6(24-179)
Evidence (PubMed): 18445618
Leads to: step 2, step 3
Leads on, in another pathway, to: Cleavage of Satb1

2. Caspase-mediated cleavage of Lamin A
Equation: LMNA-1 [nucleoplasm] → LMNA(231-664) [nuclear envelope] + LMNA(1-230) [nuclear envelope]
Catalyst: active caspase-6 [nucleoplasm], cysteine-type endopeptidase activity (EC 3.4.22.-)
Caspases initiate the destruction of the nucleus cleavage of lamins leads to
disassembly of the nuclear lamina. Lamin A is cleaved by active caspase 6 (Orth et al., 1996).
Evidence (PubMed): 8655646, 8663580

3. Caspase-mediated cleavage of Lamin B1
Equation: LMNB1 [nucleoplasm] → LMNB1(232-586) [nuclear envelope] + LMNB1(1-231) [nuclear envelope]
Catalyst: active caspase-6 [nucleoplasm], cysteine-type endopeptidase activity (EC 3.4.22.-)
Caspases initiate the destruction of the nucleus cleavage of lamins leads to disassembly of the nuclear lamina. Lamin B is cleaved by active caspase 6 (Orth et al., 1996) (Rao et al., 1996).
Evidence (PubMed): 8663580, 8978814

Genes (3): CASP6, LMNA, LMNB1

Pathway: Breakdown of the nuclear lamina
Reactome R-HSA-352238

Parent pathway: Apoptotic cleavage of cellular proteins

Activated caspases cleave nuclear lamins causing the irreversible breakdown of the nuclear lamina.
Evidence (PubMed): 12655297